Pathway figure: Genetic pathway of sex determination in Ceratitis capitata
Paper: Targeting the autosomal Ceratitis capitata transformer gene using Cas9 or dCas9 to masculinize XX individuals without inducing mutations. Pasquale Primo, et al. BMC Genet. 2020;21(Suppl 2):150. PMC7747381, F1

Caption: Genetic pathway of sex determination in Ceratitis capitata. Cctra and Ccdoublesex (Ccdsx) pre-mRNAs exon-intron structures and sex-specific transcripts are shown. Female-specific and male-specific Cctra exons are indicated as pink and dark blue boxes, respectively. Cctra female-specific transcript on the left contains a 429 aa long ORF. Cctra male-specific exons introduce premature stop codons in male-specific longer transcripts (orange vertical bars). CcTRA M1 and M2 male-specific isoforms contain truncated CcTRA ORFs represented by azul regions. In XX embryos, maternal CcTRA (orange circle) and CcTRA-2 (green circle) proteins promote female-specific splicing of newly transcribed Cctra pre-mRNA, suppressing male-specific splicing by binding to TRA/TRA-2 cis regulatory elements (red spots). Female-specific Cctra mRNA encodes zygotic CcTRA (violet circle) that maintains (together with zygotic CcTRA-2; dark green circle) the Cctra autoregulation induced by the maternal contributions by a feedback loop. Both CcTRA and CcTRA-2 proteins promote also female-specific splicing of the downstream Ccdsx pre-mRNA, producing mRNAs that include a female-specific exon (pink) and encode CcDSXF isoform inducing female sexual differentiation []. In XY embryos the Y-linked Maleness-on-the-Y gene (MoY) induces male-specific Cctra splicing and, hence, the collapse of the positive feedback loop []. By default, male-specific splicing of Ccdsx leads to male-specific splicing and CcDSM isoform inducing male sexual differentiation [, ]
